# Aganepag ethanediol (USAN)
KEGG drug D09862

Properties:
Formula: C26H35NO5S
Exact mass: 473.2236
Mol weight: 473.63

Efficacy:
Antiglaucoma

Comment:
Treatment of glaucoma
Chemical structure group: DG02023

Cross-references:
CAS: 1192760-33-0
PubChem: 135626619
LigandBox: D09862
